# BLOC-2 complex
Organism: Mus musculus
Complex Portal accession: CPX-5084
Also called: Biogenesis of Lysosome-related Organelles Complex-2
Assembly: Heterotrimer

Adaptor complex required for the biogenesis of specialized organelles of the endosomal-lysosomal system, such as melanosomes and platelet dense granules. Once Rab32 (Q9CZE3) and Rab38 (Q8QZZ8) are activated by BLOC-3 (CPX-5083), they interact with AP-3 (CPX-5145, CPX-5146, CPX-5147, CPX-5148), AP-1 (CPX-5141, CPX-5142, CPX-5143, CPX-5144) and BLOC-2 complexes which function as adaptor complexes on early/recycling endosome tubules, where cargo are loaded into vesicles or transport intermediates and transported to nascent melanosomes and platelet dense granules.

Properties: MW: ~350 kDa

Gene Ontology: early endosome (GO:0005769); BLOC-2 complex (GO:0031084); platelet dense granule organization (GO:0060155); melanosome assembly (GO:1903232); cargo adaptor activity (GO:0140312)

Components:
Hps5 (BLOC-2 complex member HPS5, UniProt P59438), 1 copy
Hps6 (BLOC-2 complex member HPS6, UniProt Q8BLY7), 1 copy
Hps3 (BLOC-2 complex member HPS3, UniProt Q91VB4), 1 copy

Evidence: biological system reconstruction evidence based on inference from background scientific knowledge used in manual assertion (ECO:0005547)
References: PMID 15030569, PMID 23247405, PMID 23726022, PMID 30387913, PMID 25189619